# aclacinomycin methylesterase
KEGG ortholog K15957
Symbol: rdmC
EC: 3.1.1.95

Reactions catalysed
  epsilon-Rhodomycin T + H2O <=> 15-Demethoxy-epsilon-rhodomycin + Methanol (R09337)
  Aclacinomycin T + H2O <=> 15-Demethylaclacinomycin T + Methanol (R10545)

Pathways
  Biosynthesis of type II polyketide products (map01057)
  Biosynthesis of secondary metabolites (map01110)

Functional classification
  Enzymes > 3. Hydrolases > 3.1  Acting on ester bonds > 3.1.1  Carboxylic-ester hydrolases > 3.1.1.95  aclacinomycin methylesterase

References
  Niemi J and Mantsala P. Nucleotide sequences and expression of genes from Streptomyces purpurascens that cause the production of new anthracyclines in Streptomyces galilaeus. J Bacteriol 177:2942-5 (1995) PMID:7751313
